# RELN signalling
Organism: Mus musculus
Source: CellChatDB v2

Ligand -> receptor pairs (+ joins subunits):
1. Reln -> Itga3+Itgb1 (ecm-receptor; KEGG: mmu04512)
2. Reln -> Lrp8 (ecm-receptor; PMID 14578885)
3. Reln -> Vldlr (ecm-receptor; PMID 14578885)

Ligand-side genes: Reln (Reelin)
Receptor genes: Itga3 (Integrin alpha-3); Itgb1 (Integrin beta-1); Lrp8 (Low-density lipoprotein receptor-related protein 8); Vldlr (Very low-density lipoprotein receptor)